Ndufs1: innate immunity interactions
Curated in InnateDB. Organism: Mus musculus.

- Eed interacts with Ndufs1 (physical association). coimmunoprecipitation, stem cell, embryo, PMID 24457600; affinity chromatography technology, PMID 24457600